Possible Homo sapiens genes, matched automatically to the figure's text: TLR4, MYD88, IRAK1, IRAK4, TRAF6

Caption: Proposed schematic diagram of monocyte-macrophage activation and cellular response to corticosteroids in the presence of Haemophilus parainfluenzae and Prevotella melaninogenica. H. parainfluenzae short length acyl chains lipid A LPS interacts with Toll-like receptor (TLR) 4 and activates transforming growth factor-β–associated kinase-1 (TAK1) by MyD88 pathway, resulting in p38 mitogen-activated protein kinase phosphorylation and nuclear factor-κB (NF-κB) activation, which activate transcription of the proinflammatory cytokines like IL-8 (, , , ). On the contrary, P. melaninogenica long acyl chains lipid A LPS is a poor agonist for TLR4 (). On interaction cytoplasmic glucocorticoid receptor (GR) with dexamethasone receptor translocates to the cell nuclei and activates mitogen-activated kinase phosphatase 1 (MKP-1) mRNA production. MKP-1 dephosphorylates activated p38 mitogen-activated protein kinase. GR interacts with NF-κB and inhibits IL-8 transcription. Monocyte-macrophage activation by H. parainfluenzae results in reduced cellular responses to corticosteroids. TAK1 activation by H. parainfluenzae inhibits GR-mediated MKP-1 production and suppresses GR inhibition of NF-κB–induced IL-8 production. The cells remain corticosteroid sensitive in the presence of P. melaninogenica.
Paper: The Effects of Airway Microbiome on Corticosteroid Responsiveness in Asthma. Elena Goleva, et al. Am J Respir Crit Care Med. 2013 Nov 15;188(10):1193-1201. PMC3863730, Figure 6.
Pathway figure: Effects of Airway Microbiome on Corticosteroid Responsiveness in Asthma
